A biochemical reaction

Equation
Cyanoglycoside + H2O <=> Cyanohydrin + D-Glucose

Compounds
  H2O (C00001, H2O)
  D-Glucose (C00031, C6H12O6)
  Cyanohydrin (C05712, C2HNOR2)
  Cyanoglycoside (C05713, C8H11NO6R2)

Substrate-product pairs
  Cyanohydrin / Cyanoglycoside (RC00262)
  D-Glucose / Cyanoglycoside (RC01248)

The reaction described above: cyanoglycoside glucohydrolase
KEGG reaction R04949

Enzymes
  beta-glucosidase (EC 3.2.1.21)

Orthologs
  beta-glucosidase (K01188): Arabidopsis BGLU11, BGLU40, BGLU1, BGLU4, BGLU5, BGLU6, BGLU21, BGLU22, ATA27, BGLU14, BGLU33, BGLU15, BGLU28, BGLU29, BGLU17, PEN2, BGLU25, PYK10, BGLU19, AT3G47050, BGLU27, BGLU16, DIN2, BGLU7, BGLU8, BGLU3, BGLU9, BGLU10, BGLU2, BGLU31, BGLU32, BGLU24, BGLU42, BGLU12, BGLU13, BGLU41
  beta-glucosidase (bglX, K05349): Arabidopsis AT3G47000, AT3G47010, AT3G47040, AT5G04885, AT5G20940, AT5G20950; E. coli bglX
  beta-glucosidase (bglB, K05350): human GBA3; Arabidopsis BGLU45, BGLU46, BGLU43, BGLU44, BGLU47
